Pathway: chorismate biosynthesis
Organism: Pectobacterium atrosepticum (strain SCRI 1043 / ATCC BAA-672) (Erwinia carotovora subsp. atroseptica)

Class: Metabolic intermediate biosynthesis

Sub-pathway: chorismate from D-erythrose 4-phosphate and phosphoenolpyruvate
Step 2 of 7: 3-dehydroquinate synthase, gene aroB (ECA4092), UniProt Q6CZQ9, EC 4.2.3.4
  7-phospho-2-dehydro-3-deoxy-D-arabino-heptonate = 3-dehydroquinate + phosphate [RHEA:21968]
  Cofactors: Co(2+), Zn(2+), NAD(+)
  Location: Cytoplasm
  Evidence for the pathway: by sequence model
Step 3 of 7: 3-dehydroquinate dehydratase, gene aroQ (ECA0262), UniProt Q6DAJ1, EC 4.2.1.10
  3-dehydroquinate = 3-dehydroshikimate + H2O [RHEA:21096]
  Evidence for the pathway: by sequence model
Step 4 of 7: Shikimate dehydrogenase (NADP(+)), gene aroE (ECA3995), UniProt Q6D006, EC 1.1.1.25
  shikimate + NADP(+) = 3-dehydroshikimate + NADPH + H(+) [RHEA:17737]
  Function: Involved in the biosynthesis of the chorismate, which leads to the biosynthesis of aromatic amino acids. Catalyzes the reversible NADPH linked reduction of 3-dehydroshikimate (DHSA) to yield shikimate (SA).
  Evidence for the pathway: by sequence model
Step 5 of 7: Shikimate kinase 1, gene aroK (ECA4093), UniProt Q6CZQ8, EC 2.7.1.71
  shikimate + ATP = 3-phosphoshikimate + ADP + H(+) [RHEA:13121]
  Cofactors: Mg(2+)
  Location: Cytoplasm
  Evidence for the pathway: by sequence model
Step 5 of 7: Shikimate kinase 2, gene aroL (ECA1103), UniProt Q6D872, EC 2.7.1.71
  shikimate + ATP = 3-phosphoshikimate + ADP + H(+) [RHEA:13121]
  Cofactors: Mg(2+)
  Location: Cytoplasm
  Evidence for the pathway: by sequence model
Step 6 of 7: 3-phosphoshikimate 1-carboxyvinyltransferase, gene aroA (ECA2593), UniProt Q6D401, EC 2.5.1.19
  3-phosphoshikimate + phosphoenolpyruvate => 5-O-(1-carboxyvinyl)-3-phosphoshikimate + phosphate [RHEA:21256]
  Location: Cytoplasm
  Function: Catalyzes the transfer of the enolpyruvyl moiety of phosphoenolpyruvate (PEP) to the 5-hydroxyl of shikimate-3-phosphate (S3P) to produce enolpyruvyl shikimate-3-phosphate and inorganic phosphate.
  Evidence for the pathway: by sequence model
Step 7 of 7: Chorismate synthase, gene aroC (ECA3069), UniProt Q6D2M6, EC 4.2.3.5
  5-O-(1-carboxyvinyl)-3-phosphoshikimate = chorismate + phosphate [RHEA:21020]
  Cofactors: FMNH2
  Evidence for the pathway: by sequence model
